# ModE regulon

Organism: Verminephrobacter eiseniae EF01-2
Source: RegPrecise 3
Regulator type: Transcription factor
Regulation mode: repressor (activator)
Size: 3 genes in 1 operons
Method: comparative genomics reconstruction; positions are relative to the first gene's start codon

Regulated operons:
- modA-modB-modC. Site: CGCTATTCCTTCAATGAATAGCG at -44 (score 7.4). Genes: modA (Veis_2888): Molybdate ABC transporter, substrate-binding protein; modB (Veis_2887): Molybdate ABC transporter, permease protein; modC (Veis_2886): Molybdate ABC transporter, ATP-binding protein.

Biological process: Molybdenum homeostasis
Effector: Molybdate
Regulator family: ModE
Regulator locus tag: Veis_4545
Regulog: ModE - Comamonadaceae
